Kinetic measurements of one enzymatic reaction
Streptomyces hygroscopicus: phosphinothricin acetyltransferase (EC 2.3.1.183), bar (P16426). Source: Characterization of the herbicide-resistance gene bar from Streptomyces hygroscopicus (PMID 16453790).
  forward direction; recombinant; pH 7.5, 22 °C; Km(5-Hydroxy-L-lysine) 0.056 M, concentration(Acetyl-CoA) 0.0001 M

Reaction: Acetyl-CoA + 5-Hydroxy-L-lysine <-> Coenzyme A + N-Acetyl-5-hydroxylysine (SABIO-RK)